Data on one enzyme class from the literature (BRENDA) (part 2 of 2)

Post-translational modification:
- phosphoprotein (in COS-7 cells, SHIP2 is tyrosine-phosphorylated at least at two separated tyrosine phosphorylation sites in response to epidermal growth factor); Homo sapiens [Pesesse 2001]
- phosphoprotein (isoforms SHIP2 and SHIP1 are constitutively tyrosine phosphorylated in chronic myelogenous leukemia progenitor cells); Homo sapiens [Wisniewski 1999]
- phosphoprotein (isoforms SHIP2 and SHIP1 are constitutively tyrosine phosphorylated in chronic myelogenous leukemia progenitor cells. Stimulation of human hematopoietic growth factor responsive cell lines with stem cell factor, interleukin-3, and granulocyte-macrophage colony-stimulating factor leads to rapid tyrosine phosphorylation of SHIP2 and its resulting association with src homologous and collagen gene); Homo sapiens [Wisniewski 1999]
- phosphoprotein (thrombin stimulation induces a tyrosine phosphorylation of SHIP); Homo sapiens [Giuriato 1997]
- phosphoprotein (tyrosine-phosphorylated protein); Mus musculus [Damen 1996]

Variants:
- D360A/N362A (the mutations completely eliminate enzyme activity toward 1-phosphatidyl-1D-myo-inositol 3,4,5-trisphosphate and significantly decrease the dephosphorylation activity of the enzyme for 1-phosphatidyl-1D-myo-inositol 4,5-bisphosphate); Trypanosoma brucei [Cestari 2019]
- D608A (catalytically inactive); Homo sapiens [Rajadurai 2016]
- F593D/L597D (the mutations largely mimic the absence of the C2 domain); Homo sapiens [Le Coq 2017]
- R649A (the mutation removes C2 domain effects on inositol 1,3,4,5-tetrakisphosphate but not 1-phosphatidyl-1D-myo-inositol 3,4,5-trisphosphate kinetics); Homo sapiens [Le Coq 2017]

Subunits:
- x * 142000, isoform SHIP-2, SDS-PAGE; Homo sapiens [Dempke 2018]
- x * 142000, isoform SHIP2, SDS-PAGE; Homo sapiens [Eramo 2016]
- x * 145000, isoform SHIP-1, SDS-PAGE; Homo sapiens [Dempke 2018]
- x * 145000, isoform SHIP1, SDS-PAGE; Homo sapiens [Eramo 2016]
- x * 150000, SDS-PAGE; Homo sapiens [Rajadurai 2016, Elong Edimo 2016, Ghosh 2018]
- x * 500005, a fragment of human SHIP2 containing the phosphatase domain and a region proposed to resemble a C2 domain, SDS-PAGE; Homo sapiens [Le Coq 2016]
- x * 52685, a fragment of human SHIP2 containing the phosphatase domain and a region proposed to resemble a C2 domain, electrospray ionization mass spectrometry; Homo sapiens [Le Coq 2016]
- x * 52688, a fragment of human SHIP2 containing the phosphatase domain and a region proposed to resemble a C2 domain, calculated from amino acid sequence; Homo sapiens [Le Coq 2016]
- x * 75000, SDS-PAGE; Trypanosoma brucei [Cestari 2019]

Molecular weight:
- 103000 Da (catalytic part of SHIP2, gel filtration); Homo sapiens [Pesesse 1998]
- 145000 Da (full-length enzyme, gel filtration); Homo sapiens [Pesesse 1998]
- 145000 Da (gel filtration); Homo sapiens, Rattus norvegicus, Mus musculus [Drayer 1996b, Giuriato 1997, Damen 1996]
- 150000 Da (gel filtration); Mus musculus, Homo sapiens [Paternotte 2005, Lioubin 1996]
- 155000 Da (isoform SHIP2, gel filtration); Homo sapiens [Wisniewski 1999]
- 160000 Da (full-length enzyme, gel filtration); Homo sapiens [Pesesse 2001]
- 170000 Da (phosphorylated protein, gel filtration); Homo sapiens [Pesesse 2001]
- 75000 Da (cytosol-associated 5-phosphatase, gel filtration); Homo sapiens [Jackson 1995]

pI:
- 7.8 (calculated from amino acid sequence); Mus musculus [Damen 1996]

Crystal structure:
- a fragment of human SHIP2 containing the phosphatase domain and a region proposed to resemble a C2 domain is crystallized by the hanging drop vapor diffusion method, using 0.1 M Bis-Tris propane pH 7.0, 0.2 M NaNO3, 20% (w/v) PEG 3350, 0.025 % (w/v) CH2Cl2, 2 mM Tris(2-carboxyethyl)phosphine; Homo sapiens [Le Coq 2016]
- using 100 mM Bis-Tris propane, pH 7.0, 0.2 M NaNO3, 20% (w/v) PEG3350, 0.025% (v/v) CH2Cl2; Homo sapiens [Le Coq 2017]

Cloning:
- expressed in COS-7 cells; Homo sapiens, Rattus norvegicus [Drayer 1996a, Drayer 1996b, Giuriato 1997, Woscholski 1997, Pesesse 2001]
- expressed in Escherichia coli BL21(DE3) cells; Homo sapiens, Mus musculus [Vandeput 2006, Damen 1996]
- expressed in Escherichia coli DH5alphaF' cells and in COS-7 cells; Homo sapiens [Pesesse 1998]
- expressed in Escherichia coli Rosetta2(DE3)pLysS cells; Homo sapiens [Le Coq 2016]
- expressed in HEK-293 cells; Homo sapiens [Le Coq 2017]
- expression in COS-7 cells; Mus musculus [Paternotte 2005]

Purification:
- glutathione-agarose resin column chromatography; Homo sapiens [Vandeput 2006]
- GST resin column chromatography, Source 15S column chromatography, and Superdex 200 gel filtration; Homo sapiens [Le Coq 2016]
- HiTrap S column chromatography, phosphocellulose column chromatography, heparin-HiTrap column chromatography, Q-HiTrap column chromatography, and S-300 gel filtration; Rattus norvegicus [Woscholski 1995]
- Ni2+-agarose column chromatography; Homo sapiens [Pesesse 1998]
- protein A Mag Sepharose column chromatography; Trypanosoma brucei [Cestari 2019]
- the enzyme is co-purified with the p85/pll0 form of PI 3-kinase, by Q-Sepharose column chromatography, S-Sepharose column chromatography, hydroxyapatite column chromatography and Mono S column chromatography; Homo sapiens [Jackson 1995]

Application:
- medicine (SHIP-1 is a risk marker for acute ischemic stroke); Homo sapiens [Tu 2014]

Enzyme: EC 3.1.3.86: phosphatidylinositol-3,4,5-trisphosphate 5-phosphatase.
Names used:
- 150-kD IP5Pase; Homo sapiens [Lioubin 1996]
- 5'-inositol phosphatase; Homo sapiens [Rajadurai 2016]
- 75 kDa 5-phosphatase; Homo sapiens [Jackson 1995]
- 75 kDa inositol polyphosphate 5-phosphatase, membrane-associated; Homo sapiens [Jackson 1995]
- inositol polyphosphate 5-phosphatase; Homo sapiens [Eramo 2016]
- INPP5D; Homo sapiens [Dempke 2018]
- INPP5K; Homo sapiens [Ramos 2018]
- INPPL1; Homo sapiens [Thomas 2017, Elong Edimo 2016, Ghosh 2018, Dempke 2018, Hoekstra 2016, Le Coq 2016]
- p150SHIP; Homo sapiens [Lioubin 1996]
- phosphatidylinositol (3,4,5)-trisphosphate 5-phosphatase; Homo sapiens [Zwaenepoel 2010]
- phosphatidylinositol 3,4,5 trisphosphate 5-phosphatase; Chlorocebus aethiops [Ooms 2009]
- phosphatidylinositol 3,4,5-trisphosphate 5-phosphatase; Homo sapiens, Rattus norvegicus [Vandeput 2006, Drayer 1996a, Wisniewski 1999, Woscholski 1995]
- phosphatidylinositol 3,4,5-trisphosphate 5-phosphatase 1; Homo sapiens [Russo 2015]
- phosphatidylinositol 3,4,5-trisphosphate 5-phosphatase 2; Homo sapiens [Thomas 2017]
- phosphatidylinositol 5-phosphatase; Trypanosoma brucei [Cestari 2019]
- phosphatidylinositol-3,4,5-trisphosphate 5-phosphatase; Rattus norvegicus [Woscholski 1997]
- phosphatidylinositol-3,4,5-trisphosphate 5-phosphatase 1; Homo sapiens [Tu 2014]
- Phosphoinositide 5-phosphatase; Homo sapiens [Ramos 2018]
- PI 5-phosphatase; Homo sapiens [Ramos 2018]
- PI(3,4,5)P3 5-phosphatase; Homo sapiens [Ramos 2018]
- PIP3 5-phosphatase; Rattus norvegicus [Woscholski 1997]
- PIP5Pase; Trypanosoma brucei [Cestari 2019]
- PtdIns(3,4,5)-P3 phosphatase; Homo sapiens [Giuriato 1997]
- PtdIns(3,4,5)P3 5-phosphatase; Homo sapiens, Rattus norvegicus, Mus musculus, Chlorocebus aethiops [Jackson 1995, Vandeput 2006, Drayer 1996a, Drayer 1996b, Paternotte 2005, Woscholski 1995, Woscholski 1997, Ooms 2009]
- PtdIns(3,4,5)P3 phosphatase; Homo sapiens [Pesesse 1998]
- SH2 domain containing 5-phosphatase; Homo sapiens [Drayer 1996b]
- SH2 domain containing inositol 5-phosphatase; Homo sapiens [Pesesse 1998]
- SH2 domain containing inositol 5-phosphatase 2; Homo sapiens [Vandeput 2006, Pesesse 2001]
- SH2 domain-containing inositol 5-phosphatase; Homo sapiens [Giuriato 1997]
- SH2 domain-containing inositol 5-phosphatase 2; Mus musculus [Paternotte 2005]
- SH2 domain-containing inositol polyphosphate 5-phosphatase 2; Homo sapiens [Zwaenepoel 2010]
- SH2-containing inositol phosphatase; Homo sapiens, Mus musculus [Lioubin 1996, Damen 1996]
- SH2-containing-inositol-5-phosphatase 2; Homo sapiens [Le Coq 2017]
- SH2-domain-containing 5 inositol phosphatase; Homo sapiens [Hoekstra 2016]
- SH2-domain-containing 5-inositol phosphatase; Danio rerio [Kuehbacher 2012]
- Shc-associated p145 protein; Mus musculus [Damen 1996]
- SHIP; Homo sapiens, Rattus norvegicus, Chlorocebus aethiops, Mus musculus, Danio rerio [Drayer 1996b, Woscholski 1995, Giuriato 1997, Ooms 2009, Damen 1996, Kuehbacher 2012]
- SHIP-1; Homo sapiens [Tu 2014]
- SHIP-1 (isoform); Homo sapiens [Dempke 2018]
- SHIP-2 (isoform); Homo sapiens [Dempke 2018]
- SHIP1; Homo sapiens [Russo 2015]
- SHIP1 (isoform); Homo sapiens [Wisniewski 1999, Eramo 2016]
- SHIP2; Homo sapiens, Mus musculus [Vandeput 2006, Zwaenepoel 2010, Paternotte 2005, Pesesse 1998, Pesesse 2001, Gorgani-Firuzjaee 2015a, Thomas 2017, Le Coq 2017, Gorgani-Firuzjaee 2015b, Rajadurai 2016, Elong Edimo 2016, Ghosh 2018, Hoekstra 2016, Le Coq 2016]
- SHIP2 (isoform); Homo sapiens [Wisniewski 1999, Ramos 2018, Eramo 2016]
- SKIP; Mus musculus [Ijuin 2012]
- Src homology 2 containing inositol 5-phosphatase 2; Homo sapiens [Le Coq 2016]
- Src homology 2 domain containing inositol 5-phosphatase; Homo sapiens [Pesesse 2001]
- src homology 2 domain-containing inositol 5-phosphatase 2; Mus musculus [Paternotte 2005]
- Src homology 2 domain-containing inositol polyphosphate 5-phosphatase 2; Homo sapiens [Zwaenepoel 2010]
- Src homology 2-containing inositol phosphatase 1; Homo sapiens [Eramo 2016]
- Synaptojanin; Rattus norvegicus [Woscholski 1997]

References:
[Jackson 1995] Jackson, S.P.; Schoenwaelder, S.M.; Matzaris, M.; Brown, S.; Mitchell, C.A. Phosphatidylinositol 3,4,5-trisphosphate is a substrate for the 75 kDa inositol polyphosphate 5-phosphatase and a novel 5-phosphatase which forms a complex with the p85/p110 form of phosphoinositide 3-kinase (1995), EMBO J., 14, 4490-4500.
[Vandeput 2006] Vandeput, F.; Backers, K.; Villeret, V.; Pesesse, X.; Erneux, C. The influence of anionic lipids on SHIP2 phosphatidylinositol 3,4,5-trisphosphate 5-phosphatase activity (2006), Cell. Signal., 18, 2193-2199.
[Drayer 1996a] Drayer, A.L.; Pesesse, X.; De Smedt, F.; Woscholski, R.; Parker, P.; Erneux, C. Cloning and expression of a human placenta inositol 1,3,4,5-tetrakisphosphate and phosphatidylinositol 3,4,5-trisphosphate 5-phosphatase (1996), Biochem. Biophys. Res. Commun., 225, 243-249.
[Drayer 1996b] Drayer, A.; Pesesse, X.; De Smedt, F.; Communi, D.; Moreau, C.; Erneux, C. The family of inositol and phosphatidylinositol polyphosphate 5-phosphatases (1996), Biochem. Soc. Trans., 24, 1001-1005.
[Wisniewski 1999] Wisniewski, D.; Strife, A.; Swendeman, S.; Erdjument-Bromage, H.; Geromanos, S.; Kavanaugh, W.M.; Tempst, P.; Clarkson, B. A novel SH2-containing phosphatidylinositol 3,4,5-trisphosphate 5-phosphatase (SHIP2) is constitutively tyrosine phosphorylated and associated with src homologous and collagen gene (SHC) in chronic myelogenous leukemia progenitor cells (1999), Blood, 93, 2707-2720.
[Zwaenepoel 2010] Zwaenepoel, K.; Goris, J.; Erneux, C.; Parker, P.J.; Janssens, V. Protein phosphatase 2A PR130/Balpha1 subunit binds to the SH2 domain-containing inositol polyphosphate 5-phosphatase 2 and prevents epidermal growth factor (EGF)-induced EGF receptor degradation sustaining EGF-mediated signaling (2010), FASEB J., 24, 538-547.
[Paternotte 2005] Paternotte, N.; Zhang, J.; Vandenbroere, I.; Backers, K.; Blero, D.; Kioka, N.; Vanderwinden, J.M.; Pirson, I.; Erneux, C. SHIP2 interaction with the cytoskeletal protein Vinexin (2005), FEBS J., 272, 6052-6066.
[Pesesse 1998] Pesesse, X.; Moreau, C.; Drayer, A.L.; Woscholski, R.; Parker, P.; Erneux, C. The SH2 domain containing inositol 5-phosphatase SHIP2 displays phosphatidylinositol 3,4,5-trisphosphate and inositol 1,3,4,5-tetrakisphosphate 5-phosphatase activity (1998), FEBS Lett., 437, 301-303.
[Lioubin 1996] Lioubin, M.N.; Algate, P.A.; Tsai, S.; Carlberg, K.; Aebersold, A.; Rohrschneider, L.R. p150Ship, a signal transduction molecule with inositol polyphosphate-5-phosphatase activity (1996), Genes Dev., 10, 1084-95.
[Woscholski 1995] Woscholski, R.; Waterfield, M.D.; Parker, P.J. Purification and biochemical characterization of a mammalian phosphatidylinositol 3,4,5-trisphosphate 5-phosphatase (1995), J. Biol. Chem., 270, 31001-31007.
[Giuriato 1997] Giuriato, S.; Payrastre, B.; Drayer, A.L.; Plantavid, M.; Woscholski, R.; Parker, P.; Erneux, C.; Chap, H. Tyrosine phosphorylation and relocation of SHIP are integrin-mediated in thrombin-stimulated human blood platelets (1997), J. Biol. Chem., 272, 26857-26863.
[Woscholski 1997] Woscholski, R.; Finan, P.M.; Radley, E.; Totty, N.F.; Sterling, A.E.; Hsuan, J.J.; Waterfield, M.D.; Parker, P.J. Synaptojanin is the major constitutively active phosphatidylinositol-3,4,5-trisphosphate 5-phosphatase in rodent brain (1997), J. Biol. Chem., 272, 9625-9628.
[Pesesse 2001] Pesesse, X.; Dewaste, V.; De Smedt, F.; Laffargue, M.; Giuriato, S.; Moreau, C.; Payrastre, B.; Erneux, C. The Src homology 2 domain containing inositol 5-phosphatase SHIP2 is recruited to the epidermal growth factor (EGF) receptor and dephosphorylates phosphatidylinositol 3,4,5-trisphosphate in EGF-stimulated COS-7 cells (2001), J. Biol. Chem., 276, 28348-28355.
[Ooms 2009] Ooms, L.M.; Dyson, J.M.; Kong, A.M.; Mitchell, C.A. Analysis of phosphatidylinositol 3,4,5 trisphosphate 5-phosphatase activity by in vitro and in vivo assays (2009), Methods Mol. Biol., 462, 223-239.
[Damen 1996] Damen, J.E.; Liu, L.; Rosten, P.; Humphries, R.K.; Jefferson, A.B.; Majerus, P.W.; Krystal, G. The 145-kDa protein induced to associate with Shc by multiple cytokines is an inositol tetraphosphate and phosphatidylinositol 3,4,5-triphosphate 5-phosphatase (1996), Proc. Natl. Acad. Sci. USA, 93, 1689-1693.
[Kuehbacher 2012] Kuehbacher, A.; Dambournet, D.; Echard, A.; Cossart, P.; Pizarro-Cerda, J. Phosphatidylinositol 5-phosphatase oculocerebrorenal syndrome of Lowe protein (OCRL) controls actin dynamics during early steps of Listeria monocytogenes infection (2012), J. Biol. Chem., 287, 13128-13136.
[Ijuin 2012] Ijuin, T.; Takenawa, T. Regulation of insulin signaling and glucose transporter 4 (GLUT4) exocytosis by phosphatidylinositol 3,4,5-trisphosphate (PIP3) phosphatase, skeletal muscle, and kidney enriched inositol polyphosphate phosphatase (SKIP) (2012), J. Biol. Chem., 287, 6991-6999.
[Tu 2014] Tu, W.J.; Liu, X.Y.; Dong, H.; Yu, Y.; Wang, Y.; Chen, H. Phosphatidylinositol-3,4,5-trisphosphate 5-phosphatase 1: a meaningful and independent marker to predict stroke in the Chinese population (2014), J. Mol. Neurosci., 52, 507-514.
[Ramos 2018] Ramos, A.R.; Elong Edimo, W.; Erneux, C. Phosphoinositide 5-phosphatase activities control cell motility in glioblastoma Two phosphoinositides PI(4,5)P2 and PI(3,4)P2 are involved (2018), Adv. Biol. Regul., 67, 40-48 .
[Gorgani-Firuzjaee 2015a] Gorgani-Firuzjaee, S.; Adeli, K.; Meshkani, R. Inhibition of SH2-domain-containing inositol 5-phosphatase (SHIP2) ameliorates palmitate induced-apoptosis through regulating Akt/FOXO1 pathway and ROS production in HepG2 cells (2015), Biochem. Biophys. Res. Commun., 464, 441-446 .
[Eramo 2016] Eramo, M.J.; Mitchell, C.A. Regulation of PtdIns(3,4,5)P3/Akt signalling by inositol polyphosphate 5-phosphatases (2016), Biochem. Soc. Trans., 44, 240-252 .
[Russo 2015] Russo, C.M.; Adhikari, A.A.; Wallach, D.R.; Fernandes, S.; Balch, A.N.; Kerr, W.G.; Chisholm, J.D. Synthesis and initial evaluation of quinoline-based inhibitors of the SH2-containing inositol 5-phosphatase (SHIP) (2015), Bioorg. Med. Chem. Lett., 25, 5344-5348 .
[Thomas 2017] Thomas, M.P.; Erneux, C.; Potter, B.V. SHIP2 structure, function and inhibition (2017), ChemBioChem, 18, 233-247 .
[Le Coq 2017] Le Coq, J.; Camacho-Artacho, M.; Velazquez, J.V.; Santiveri, C.M.; Gallego, L.H.; Campos-Olivas, R.; Doelker, N.; Lietha, D. Structural basis for interdomain communication in SHIP2 providing high phosphatase activity (2017), eLife, 6, e26640 .
[Gorgani-Firuzjaee 2015b] Gorgani-Firuzjaee, S.; Meshkani, R. SH2 domain-containing inositol 5-phosphatase (SHIP2) inhibition ameliorates high glucose-induced de-novo lipogenesis and VLDL production through regulating AMPK/mTOR/SREBP1 pathway and ROS production in HepG2 cells (2015), Free Radic. Biol. Med., 89, 679-689 .
[Rajadurai 2016] Rajadurai, C.V.; Havrylov, S.; Coelho, P.P.; Ratcliffe, C.D.; Zaoui, K.; Huang, B.H.; Monast, A.; Chughtai, N.; Sangwan, V.; Gertler, F.B.; Siegel, P.M.; Park, M. 5-Inositol phosphatase SHIP2 recruits Mena to stabilize invadopodia for cancer cell invasion (2016), J. Cell Biol., 214, 719-734 .
[Elong Edimo 2016] Elong Edimo, W.; Ghosh, S.; Derua, R.; Janssens, V.; Waelkens, E.; Vanderwinden, J.M.; Robe, P.; Erneux, C. SHIP2 controls plasma membrane PI(4,5)P2 thereby participating in the control of cell migration in 1321 N1 glioblastoma cells (2016), J. Cell Sci., 129, 1101-1114 .
[Ghosh 2018] Ghosh, S.; Scozzaro, S.; Ramos, A.R.; Delcambre, S.; Chevalier, C.; Krejci, P.; Erneux, C. Inhibition of SHIP2 activity inhibits cell migration and could prevent metastasis in breast cancer cells (2018), J. Cell Sci., 131, jcs216408.
[Cestari 2019] Cestari, I.; McLeland-Wieser, H.; Stuart, K. Nuclear phosphatidylinositol 5-phosphatase is essential for allelic exclusion of variant surface glycoprotein genes in trypanosomes (2019), Mol. Cell. Biol., 39, e00395-18 .
[Dempke 2018] Dempke, W.C.M.; Uciechowski, P.; Fenchel, K.; Chevassut, T. Targeting SHP-1, 2 and SHIP pathways a novel strategy for cancer treatment? (2018), Oncology, 95, 257-269 .
[Hoekstra 2016] Hoekstra, E.; Das, A.M.; Willemsen, M.; Swets, M.; Kuppen, P.J.; van der Woude, C.J.; Bruno, M.J.; Shah, J.P.; Ten Hagen, T.L.; Chisholm, J.D.; Kerr, W.G.; Peppelenbosch, M.P.; Fuhler, G.M. Lipid phosphatase SHIP2 functions as oncogene in colorectal cancer by regulating PKB activation (2016), Oncotarget, 7, 73525-73540 .
[Le Coq 2016] Le Coq, J.; Heredia Gallego, L.; Lietha, D. Expression, purification, crystallisation and X-ray crystallographic analysis of a truncated form of human Src homology 2 containing inositol 5-phosphatase 2 (2016), Protein J., 35, 225-230 .